Organism: Influenza A virus (A/Singapore/1/1957(H2N2))
EC: 3.2.1.18
Specific function: Catalyzes the removal of terminal sialic acid residues from viral and cellular glycoconjugates. Cleaves off the terminal sialic acids on the glycosylated HA during virus budding to facilitate virus release. Additionally helps virus spread through the circulation by further removing sialic acids from the cell surface. These cleavages prevent self-aggregation and ensure the efficient spread of the progeny virus from cell to cell. Otherwise, infection would be limited to one round of replication. Described as a receptor-destroying enzyme because it cleaves a terminal sialic acid from the cellular receptors. May facilitate viral invasion of the upper airways by cleaving the sialic acid moieties on the mucin of the airway epithelial cells. Likely to plays a role in the budding process through its association with lipid rafts during intracellular transport. May additionally display a raft-association independent effect on budding. Plays a role in the determination of host range restriction on replication and virulence. Sialidase activity in late endosome/lysosome traffic seems to enhance virus replication.
Domains: Neur (PF00064)

## Gene Ontology
Biological process: viral budding from plasma membrane; carbohydrate metabolic process
Cellular component: virion membrane; host cell plasma membrane; integral to membrane
Molecular function: exo-alpha-(2->8)-sialidase activity; exo-alpha-(2->6)-sialidase activity; exo-alpha-(2->3)-sialidase activity; metal ion binding

## References
PMID 15380362, PMID 16192481, PMID 15567494, PMID 15744059, PMID 14741372

Protein: Neuraminidase (gene NA, UniProt Q6XUE4, HMDBP14294)